# ASTE1, asteroid homolog 1 (Drosophila) (Homo sapiens)

Lipid-related gene in the LIPID MAPS Proteome Database (LMP006750). Gene ID 28990. UniProt Q2TB18.

Synonyms: -
Alternate names: protein asteroid homolog 1
Map Location: 3q22.1
Function: Possible role in EGF receptor signaling.
Similarity: Belongs to the asteroid family.
GO function: nuclease activity (IEA)
GO process: DNA repair (IEA)
Domains: Asteroid; PIN domain-like; XPG N-terminal